MNXR206689: reaction in the MetaNetX namespace

Reaction: acetyl-CoA (MNXM1104266) + 8(R)-hydroxy-hexadeca-4E,6E,10Z-trienoate (MNXM1560378) = CoA (MNXM727276) + 3-oxo-10(S)-hydroxy-octadeca-6E,8E,12Z-trienoate (MNXM728925)
Mass and charge balanced.
Compounds:
- acetyl-CoA (MNXM1104266; chebi:57288), C23H34N7O17P3S, charge -4, SMILES CC(=O)SCCNC(=O)CCNC(=O)[C@H](O)C(C)(C)COP(=O)([O-])OP(=O)([O-])OC[C@H]1O[C@@H](N2C=NC3=C2N=CN=C3N)[C@H](O)[C@@H]1OP(=O)([O-])[O-]
- 8(R)-hydroxy-hexadeca-4E,6E,10Z-trienoate (MNXM1560378; vmhM:CE5316), C16H25O3, charge -1, SMILES CCCCCC=CC[C@@H](O)C=CC=CCCC(=O)[O-]
- CoA (MNXM727276; chebi:57287), C21H32N7O16P3S, charge -4, SMILES CC(C)(COP(=O)([O-])OP(=O)([O-])OC[C@H]1O[C@@H](N2C=NC3=C2N=CN=C3N)[C@H](O)[C@@H]1OP(=O)([O-])[O-])[C@@H](O)C(=O)NCCC(=O)NCCS
- 3-oxo-10(S)-hydroxy-octadeca-6E,8E,12Z-trienoate (MNXM728925; biggM:CE5319), C18H27O4, charge -1, SMILES CCCCC/C=C\C[C@H](O)/C=C/C=C/CCC(=O)CC(=O)[O-]

The same reaction in each source database:
- VMH RE3383M: Coenzyme A + 3-oxo-10(R)-hydroxy-octadeca-6E,8E,12Z-trienoate => Acetyl-CoA + 8(R)-hydroxy-hexadeca-4E,6E,10Z-trienoate
- VMH RE3396M: Coenzyme A + 3-oxo-10(S)-hydroxy-octadeca-6E,8E,12Z-trienoate => Acetyl-CoA + 8(S)-hydroxy-hexadeca-4E,6E-10Z-trienoate
